prkcbb (ZFIN:ZDB-GENE-040426-1178)
GO-CAM causal activity model. Organism: Danio rerio.

Annotated activities:
- prkcbb acts causally upstream of or within blood coagulation [mutant phenotype: PMID 21951302]
- prkcbb acts causally upstream of or within embryonic hemopoiesis [mutant phenotype: PMID 16089502]